Curated chemical-gene interactions, Comparative Toxicogenomics Database
Organism: Oncorhynchus mykiss

The compound results in increased expression of mRNA:
- CYP1A, MT1X, MTB1 (PMID 21658436)
- MTB (PMID 21665904)

The compound results in decreased activity of protein:
- GSR, H6PD, PGD (PMID 20417719)

The compound results in decreased expression of mRNA:
- GH1, IGF2 (PMID 20647053)

Compound: decamethrin (MeSH C017180)
